1,2,3-Tris(chloromethoxy)propane
KEGG compound C19544

Properties
* Formula: C6H11Cl3O3
* Exact mass: 235.9774
* Mol weight: 237.5087

Cross-references
* CAS: 38571-73-2
* PubChem: 124490216
* ChEBI: 82547
